EC 1.8.1.7: glutathione-disulfide reductase (BRENDA) (part 11 of 17)
Reaction: 2 glutathione +

Function:
- drug target (the enzymed is an important target of phenothiazinium dyes in Neospora caninum proliferation inhibition); Neospora caninum [Venancio-Brochi 2021]
- evolution (phylogenetic analysis demonstrated the closest evolutionary relationship between mitochondrial isoform of Liza haematocheila glutathione reductase and other fish mitochondrial isoforms of glutathione reductase); Planiliza haematocheilus [Harasgama 2020]
- malfunction (cells lacking the enzyme show decreased resistance to oxidative stress (H2O2) and 2fold higher levels of reactive oxygen species and catalase activity than the wild type strain); Kluyveromyces lactis [Garcia-Leiro 2010]
- malfunction (deletion of isoform GR1 prevents survival due to a pollen lethal phenotype); Arabidopsis thaliana [Marty 2009]
- malfunction (enzyme-deficient mice exhibit increased morbidity and mortality but do not exhibit a greater sensitivity to lipopolysaccharide than do wild type mice. Neutrophils of enzyme-deficient mice reveal impaired phagocytosis); Mus musculus [Yan 2013]
- malfunction (glutathione reductase inhibition significantly enhances cancer sensitivity to X-ray irradiation through glutathione disulfide increase); Homo sapiens [Zhao 2009b]
- malfunction (in addition to a decrease in GSH and increase in GSSG, inhibition of glutathione reductase increases the ratios of NADH/NAD+ and NADPH/NADP+. Significant protein glutathionylation is observed. However, the inhibition does not affect the formation of reactive oxygen species or expression of antioxidant defense enzyme systems (glutathione reductase, glutathione peroxidase, catalase, and superoxide dismutase)); Chlorocebus aethiops [Zhao 2009a]
- metabolism (gene GLR1 uses alternative start codons to generate two forms of enzyme. Translation from the first AUG codon generates the mitochondrial form incorporating a presequence necessary for import, while translation from the second AUG codon yields the cytosolic counterpart. The N-terminus of cytosolic GLR1 normally is N-acetylserine. In a GLR1-overproducing strain, unprocessed mitochondrial GLR1 with N-terminal acetylmethionine also accumulates in the cytosol. The processed mitochondrial GLR1 has three alternative N-termini, none of them acetylated. Mitochondrial GLR1 is turned over faster than the cytosolic form by a factor of about 2. The second AUG appears to be responsible for most of the cellular GLR1); Saccharomyces cerevisiae [Couto 2013]
- metabolism (the enzyme is involved in glucose metabolism); Kluyveromyces lactis [Garcia-Leiro 2010]
- physiological function (Escherichia coli cells overexpressing GR2 display markedly increased tolerance and survival at high concentrations of H2O2); Hevea brasiliensis [Deng 2015]
- physiological function (Neospora caninum causes heavy losses related to abortions in bovine cattle. This parasite develops a complex defense redox system, composed of enzymes as glutathione reductase); Neospora caninum [Venancio-Brochi 2021]
- physiological function (a GLR1-deficient strain is not viable. During filamentation, nongrowing hyphal GLR1-overexpressing cells exhibit resistance against oxidants and cellular methylglyoxal is significantly decreased, which concomitantly increases expression of genes encoding energy-generating enzymes, including fructose-1,6-bisphosphate aldolase, glyceraldehyde-3-phosphate dehydrogenase, and alcohol dehydrogenase (ADH1), with remarkable repression of Efg1-signaling cascades); Candida albicans [Ku 2017]
- physiological function (gene is able to complement an Escherichia coli glutathione reductase deletion strain in oxidative stress growth assays); Colwellia psychrerythraea [Ji 2015]
- physiological function (glutathione reductase GSR-1 is essential for survival under juglone stress conditions. Knockdown of GSR-1 hardly affects total glutathione levels nor reduced glutathione/glutathione disulfide (GSH/GSSG) ratio under normal laboratory conditions. When GSSG recycling is impaired by RNAi, GSH synthesis is induced, but not vice versa. The impact of GSSG recycling is potentiated under oxidative stress conditions. Ovepression of GSR-1 is capable of increasing stress tolerance. Expression levels of GSR-1 also affect life span of Caenorhabditis elegans); Caenorhabditis elegans [Lueersen 2013]
- physiological function (glutathione reductase is essential for host defense against bacterial (group B Streptococcus) infection. The oxidative defense mechanism mediated by the enzyme is required for an effective innate immune response against bacteria, probably by preventing phagocyte dysfunction due to oxidative damage); Mus musculus [Yan 2013]
- physiological function (glutathione reductase is the crucial enzyme to maintain high glutathione/glutathione disulfide ratio and physiological redox status in cells); Rattus norvegicus [Can 2010]
- physiological function (isoform GR2 is an important regulator of leaf senescence. Seed development of the homozygous GR2 knockout mutant is blocked at the globular stage. GR2 RNAi plants display early onset of age-dependent and dark and H2O2-induced leaf senescence, accompanied by the induction of the senescence-related marker genes SAG12 and SAG13. Genes related to leaf senescence, oxidative stress, and phytohormone pathways are upregulated directly before senescence in RNAi plants. H2O2 accumulates to higher levels in RNAi plants than in wild-type plants and the levels of H2O2 peak in RNAi plants directly before the early onset of leaf senescence. RNAi plants show a greater decrease in GSH/GSSG levels than wild-type plants during leaf development); Arabidopsis thaliana [Ding 2016]
- physiological function (no observable differences in the kinetic and structural properties of glutathione reductase between the frozen winter state and the unfrozen state. Increased glutathione recycling may result due to passive regulation of glutathione reductase by rising levels of glucose during freezing); Lithobates sylvaticus [Dawson 2017]
- physiological function (plastid-localized GR2 is essential for root growth and root apical meristem maintenance); Arabidopsis thaliana [Yu 2013]
- physiological function (rice enzyme expression in yeast increases the ability of the cells to adapt and recover from H2O2-induced oxidative stress and various stimuli including heat shock and exposure to menadione, heavy metals (iron, zinc, copper, and cadmium), SDS, ethanol, and sulfuric acid); Oryza sativa [Kim 2012]
- physiological function (the GSH pool within the cell is restored by the reduction of glutathione disulfide to glutathione by the NADPH-dependent enzyme glutathione reductase); Saccharomyces cerevisiae [Horn 2018]
- physiological function (the enzyme has profound effects on modulating the immune reaction in fish to sustain precise redox homeostasis); Planiliza haematocheilus [Harasgama 2020]
- physiological function (the enzyme is an important oxidoreductase that helps maintain redox homeostasis. It possesses the characteristics of thermophilic enzymes and functions at colder temperatures, thereby maintaining the reducing power of the Arctic bacterium Sphingomonas sp. PAMC 26621 in a broad range of temperatures); Sphingomonas sp. [VuThi 2019]
- physiological function (the enzyme is involved in salt stress response and biotic stress tolerance); Oryza sativa [Wu 2013]
- physiological function (the enzyme plays a crucial role in daylength-dependent redox signaling. The Arabidopsis glutathione reductase1 gene plays a crucial role in leaf responses to intracellular hydrogen peroxide and in ensuring appropriate gene expression through both salicylic acid and jasmonic acid signaling pathways); Arabidopsis thaliana [Mhamdi 2010]
- physiological function (the enzyme plays an essential central role in cell defense against reactive oxygen metabolites. The enzyme plays an important role in plant protection against various forms of stress); Vigna radiata var. radiata, Beta vulgaris, Triticum aestivum, Spinacia oleracea, Pisum sativum, Zea mays, Nicotiana tabacum, Glycine max, Arachis hypogaea, Cucumis sativus, Oryza sativa, Cucumis melo, Cajanus cajan, Citrullus lanatus, Acorus calamus, Citrus trifoliata [Gill 2013]
- physiological function (the enzyme provides protection against peroxide (H2O2)-induced oxidative stress in recombinant cells); Psychrobacter sp. ANT206 [Wang 2020]
- physiological function (the enzyme's physiological function is the reduction of glutathione disulfide or GSNO but not the opposite); Phaeodactylum tricornutum [Arias 2010]
- physiological function (thioredoxin glutathione reductase binding to retinoic acid receptor is required for the retinoic acid-dependent retinoic acid receptor association with chromatin, retinoic acid receptor activity damaged by oxidative stress is restored by thioredoxin glutathione reductase); Mus musculus [Park 2009]
- physiological function (transgenic Arabidopsis plants with decreased chloroplastic/mitochondrial isoform GR2 levels are highly sensitive to excess light and accumulate high levels of H2O2. Photosystem II activity is significantly decreased and plants show inhibition of electron transfer between QA and QB and decreased redox potential of QB. The levels of photosystem II proteins and complexes are decreased in transgenic plants); Arabidopsis thaliana [Ding 2016]

Expression:
- gene GLR1 uses alternative start codons to generate two forms of enzyme. Translation from the first AUG codon generates the mitochondrial form incorporating a presequence necessary for import, while translation from the second AUG codon yields the cytosolic counterpart. The N-terminus of cytosolic GLR1 normally is N-acetylserine. In a GLR1-overproducing strain, unprocessed mitochondrial GLR1 with N-terminal acetylmethionine also accumulates in the cytosol. The processed mitochondrial GLR1 has three alternative N-termini, none of them acetylated. Mitochondrial GLR1 is turned over faster than the cytosolic form by a factor of about 2. The second AUG appears to be responsible for most of the cellular GLR1; Saccharomyces cerevisiae [Couto 2013]
- glutathione reductase activity is generally higher in the rag2 mutant than in the wild type strain, either under hypoxic or aerobic conditions; Kluyveromyces lactis [Tarrio 2008]
- isoform Gr2 gene expression in leaves changes depending on changes in redox state of the photosynthetic electron transport chain. In heterotrophic suspension cell culture, expression of isoform Gr1 and Gr2 genes does not depend on H2O2 level or on changes in the redox state of the mitochondrial electron transport chain; Arabidopsis thaliana [Garnik 2016]
- the transcript level of isoform GR3 is not significantly affected by methyl jasmonate, dehydration or heat shock stress; Oryza sativa [Wu 2013]
- the treatment with menadione, H2O2, or tert-butyl hydroperoxide does not increase significantly glutathione reductase activity in the wild type strain; Kluyveromyces lactis [Tarrio 2008]
- dimethyl fumarate increases glutathione recycling through induction of glutathione reductase (up-regulated); Mus musculus [Hoffmann 2017]
- down-regulated (gene expressions is significantly repressed in the presence of nontoxic (0.87 and 3 ppm) and toxic iron concentrations (30 and 300 ppm)); Rattus norvegicus [Gonul Baltaci 2018]
- down-regulated (transcript level is downregulated by 0.5fold following 1 h of salt stress); Cenchrus americanus [Achary 2015]
- down-regulated (with high salt treatment, transcripts are gradually downregulated); Hevea brasiliensis [Deng 2015]
- down-regulated (zinc exposure (0.01, 0.03, and 0.1 mM Zn2+ for a period of 48 h) causes a concentration-dependent reduction in glutathione reductase activity in gills, liver and brain); Cyprinus carpio [Franco 2008]
- up-regulated (after treatment with methyl viologen for two weeks, there is a significant increase in the glutathione reductase activity in both wild type and transgenic plants and such an increase is greater in transgenic plants than in wild type plants); Nicotiana tabacum [Ding 2009]
- up-regulated (expression at the transcriptional level is induced by multiple abiotic stresses including NaCl, Cd2+, heat, cold, PEG 6000, and abscisic acid); Phragmites australis [Zhang 2015]
- up-regulated (expression of PtGR genes is general upregulated under salicylic acid and alamethicin treatment); Populus trichocarpa [Liu 2020]
- up-regulated (expression of both the cytosolic isoform Gr1 and mitochondrial isoform Gr2 genes is induced by reactive oxygen species); Arabidopsis thaliana [Garnik 2016]
- up-regulated (expression of isoform GR3 is induced by salt stress (35fold in shoots at 200 mM NaCl, 6fold in roots by 100 mM NaCl). In addition, the transcript level of isoform GR3 is greatly increased with salicylic acid treatment (0.1-0.2 mM)); Oryza sativa [Wu 2013]
- up-regulated (hepatic glutathione reductase activity is significantly increased on days 4 and 10 after injection of DL-ethionine (12.5 mg/kg)); Bos taurus [Abd Ellah 2008]
- up-regulated (highest mRNA expression of mitochondrial isoform of Liza haematocheila glutathione reductase is observed in the gill tissue under normal physiological conditions. Following pathogenic challenges, the transcription level is upregulated in a time-dependent manner in the gill and liver tissues, which may modulate the immune reaction against pathogens); Planiliza haematocheilus [Harasgama 2020]
- up-regulated (the expression of isoforms GR2 and GR3 but not GR1 is increased in rice roots treated with NaCl, Na+ but not Cl- or osmotic stress is involved in NaCl-induced expression of glutathione reductase in roots of rice seedlings, after 8 h treatment with NaCl (150, 200, and 300 mM), isoform GR3 expression is specifically increased, the expression of isofomr GR2 is also increased by 150 and 200 mM NaCl but not 300 mM NaCl, no significant increase due to NaCl (150, 200, and 300 mM) can be detected in the expression of isoform GR1); Oryza sativa [Hong 2009]
- up-regulated (transcript is significantly upregulated in response to salt and methyl viologen); Cenchrus americanus [Achary 2015]
- up-regulated (under drought and H2O2 treatments, transcripts ae constantly upregulated); Hevea brasiliensis [Deng 2015]

Localisation:
- analysis of the overlapping targeting signals of dual-targeted enzyme, in vitro and in vivo import analysis, overview; Pisum sativum [Chew 2003]
- chloroplast; Pisum sativum, Triticum aestivum, Hordeum vulgare, Nicotiana tabacum, Oryza sativa, Arabidopsis thaliana, Spinacia oleracea, Hevea brasiliensis [Bielawski 1986, Chew 2003, Romero-Puertas 2006, Bashir 2007, Ding 2009, Wu 2013, Ding 2016, Rodionova 2017, Deng 2015]
- chloroplast (cytoplasm-like spaces of chloroplasts); Spinacia oleracea, Pisum sativum [Schirmer 1989, Connell 1986]
- chloroplast (enzyme variant PtGR2); Populus trichocarpa [Liu 2020]
- chloroplast (isoform GR2); Arabidopsis thaliana [Marty 2009, Garnik 2016]
- chloroplast (isoform dependent); Chlamydomonas reinhardtii, Triticum aestivum [Serrano 1993, Lascano 2001]
- chloroplast (isoforms GR1 and GR3); Oryza sativa [Hong 2009]
- chloroplast (main localization); Vigna radiata var. radiata, Beta vulgaris, Triticum aestivum, Spinacia oleracea, Pisum sativum, Zea mays, Nicotiana tabacum, Glycine max, Arachis hypogaea, Cucumis sativus, Oryza sativa, Cucumis melo, Cajanus cajan, Citrullus lanatus, Acorus calamus, Citrus trifoliata [Gill 2013]
- chloroplast (stroma); Spinacia oleracea, Triticum aestivum [Halliwell 1978, Lascano 2001]
- cytoplasm; Rattus norvegicus, Bos taurus, Acidithiobacillus thiooxidans, Moniezia expansa, Euglena gracilis, Neospora caninum [Schirmer 1989, Carlberg 1985a, Carlberg 1981a, Tano 1976, McCallum 1995, Montrichard 1999, Venancio-Brochi 2021]
- cytoplasm (enzyme variant PtGR1.2); Populus trichocarpa [Liu 2020]
- cytoplasm (enzyme variants PtGR1.1); Populus trichocarpa [Liu 2020]
- cytoplasm (isoform dependent); Chlamydomonas reinhardtii, Triticum aestivum [Serrano 1993, Lascano 2001]
- cytoplasm (solely in cytoplasm); Euglena gracilis [Shigeoka 1987]
- cytosol; Triticum aestivum, Hordeum vulgare, Schistosoma mansoni, Rattus norvegicus, Vigna radiata var. radiata, Beta vulgaris, Spinacia oleracea, Pisum sativum, Zea mays, Nicotiana tabacum, Glycine max, Arachis hypogaea, Cucumis sativus, Oryza sativa, Cucumis melo, Cajanus cajan, Citrullus lanatus, Acorus calamus, Citrus trifoliata [Bashir 2007, Sharma 2009, Can 2010, Gill 2013]
- cytosol (isoform GR1); Arabidopsis thaliana [Marty 2009, Garnik 2016]
- cytosol (isoform GR2); Oryza sativa [Hong 2009]
- mitochondrion; Pisum sativum, Oryza sativa, Vigna radiata var. radiata, Beta vulgaris, Triticum aestivum, Spinacia oleracea, Zea mays, Nicotiana tabacum, Glycine max, Arachis hypogaea, Cucumis sativus, Cucumis melo, Cajanus cajan, Citrullus lanatus, Acorus calamus, Citrus trifoliata, Kluyveromyces lactis, Planiliza haematocheilus [Romero-Puertas 2006, Wu 2013, Gill 2013, Garcia-Leiro 2010, Harasgama 2020]
- mitochondrion (cytoplasm-like spaces of mitochondria); Rattus norvegicus [Williams 1976, Schirmer 1989]
- mitochondrion (intermembrane space and matrix); Pisum sativum [Chew 2003]
- mitochondrion (isoform GR2); Arabidopsis thaliana [Marty 2009, Garnik 2016]
- mitochondrion (small amount); Moniezia expansa [McCallum 1995]
- peroxisome; Pisum sativum [Romero-Puertas 2006]
- peroxisome (isoform GR1); Arabidopsis thaliana [Garnik 2016]
- plastid; Arabidopsis thaliana [Yu 2013]
- soluble; Taenia crassiceps [Rendon 2004]

Source tissue:
- stage-specific expression of the enzyme in life-cycle stages with different oxidation-reduction levels, glutathione levels, overview; Physarum polycephalum [Minami 2003]
- tissue expression analysis; Mus musculus [Su 2005]
- A-431 cell; Homo sapiens [Zhao 2009b]
- adult; Setaria cervi [Yadav 2013]
- astrocyte; Homo sapiens, Rattus norvegicus [Dringen 2002, Bishop 2007]
- astrocytic glioma cell (low enzyme activity); Homo sapiens [Dringen 2002]
- blood (glutathione reductase activity is significantly lower in leprosy as compared to the control group); Homo sapiens [Prasad 2008]
- brain; Ovis aries, Rattus norvegicus, Cyprinus carpio [Acan 1989, Erat 2007, Franco 2008]
- brain (low enzyme content); Mus musculus, Homo sapiens, Bos taurus, Ovis aries [Dringen 2002]
- bronchiole; Rattus norvegicus [Fujii 2002]
- bronchus; Rattus norvegicus [Fujii 2002]
- bud; Populus trichocarpa [Liu 2020]
- C6 glioma cell; Rattus norvegicus [Yang 2006]
- caryopsis (mature kernel endosperm, 2 isoforms belonging to different developmental stages); Triticum turgidum subsp. durum [De Lamotte 2000]
- commercial preparation; Rattus norvegicus [Parrilha 2014]
- CV-1 cell; Chlorocebus aethiops [Zhao 2009a]
- egg; Hemicentrotus pulcherrimus [Ii 1974]
- epithelium (lung); Rattus norvegicus [Fujii 2002]

References:
[Williams 1976] Williams, C.H. Flavin-containing dehydrogenases (1976), The Enzymes, 3rd Ed. (Boyer, P. D. , ed. ), 13, 89-173.
[Schirmer 1989] Schirmer, R.H.; Krauth-Siegel, R.L.; Schulz, G.E. Glutathione reductase (1989), Coenzymes and cofactors, Glutathione, Chem. Biochem. Med. Aspects Pt. A (Dolphin D, Poulson R, Avromonic O, eds. ) John Wiley & Sons, New York, 3, 553-596.
[Carlberg 1985a] Carlberg, I.; Mannervik, B. Glutathione reductase (1985), Methods Enzymol., 113, 484-490.
[Acan 1989] Acan, N.L.; Tezcan, E.F. Sheep brain glutathione reductase: purification and general properties (1989), FEBS Lett., 250, 72-74.
[Shigeoka 1987] Shigeoka, S.; Onishi, T.; Nakano, Y.; Kitaoka, S. Characterization and physiological function of glutathione reductase in Euglena gracilis z (1987), Biochem. J., 242, 511-515.
[Connell 1986] Connell, J.P.; Mullet, J.E. Pea chloroplast glutathione reductase: purification and characterization (1986), Plant Physiol., 82, 351-356.
[Bielawski 1986] Bielawski, W.; Joy, K.W. Properties of glutathione reductase from chloroplasts and roots of pea (1986), Phytochemistry, 25, 2261-2265.
[Carlberg 1981a] Carlberg, I.; Altmejd, B.; Mannervik, B. Purification and immunological studies of glutathione reductase from rat liver. Evidence for an antigenic determinant at the nucleotide-binding domain of the enzyme (1981), Biochim. Biophys. Acta, 677, 146-152.
[Halliwell 1978] Halliwell, B.; Foyer, C.H. Properties and physiological function of a glutathione reductase purified from spinach leaves by affinity chromatography (1978), Planta, 139, 9-17.
[Tano 1976] Tano, T.; Ishii, K.; Sugio, T.; Imai, K. A NADPH:glutathione oxidoreductase isolated from Thiobacillus thiooxidans (1976), Agric. Biol. Chem., 40, 1879-1880.
[Ii 1974] Ii, I.; Sakai, H. Glutathione reductase in the sea urchin egg. I. Purification and general properties (1974), Biochim. Biophys. Acta, 350, 141-150.
[McCallum 1995] McCallum, M.J.; Barrett, J. The purification and properties of glutathione reductase from the cestode Moniezia expansa (1995), Int. J. Biochem. Cell Biol., 27, 393-401.
[Serrano 1993] Serrano, A.; Llobell, A. Occurrence of two isoforms of glutathione reductase in the green alga Chlamydomonas reinhardtii (1993), Planta, 190, 199-205.
[De Lamotte 2000] De Lamotte, F.; Vianey-Liaud, N.; Duviau, M.P.; Kobrehel, K. Glutathione reductase in wheat grain. 1. Isolation and characterization (2000), J. Agric. Food Chem., 48, 4978-4983.
[Lascano 2001] Lascano, H.R.; Casano, L.M.; Melchiorre, M.N.; Trippi, V.S. Biochemical and molecular characterisation of wheat chloroplastic glutathione reductase (2001), Biol. Plant., 44, 509-516.
[Montrichard 1999] Montrichard, F.; Le Guen, F.; Laval-Martin, D.L.; Davioud-Charvet, E. Evidence for the co-existence of glutathione reductase and trypanothione reductase in the non-trypanosomatid Euglenozoa: Euglena gracilis Z (1999), FEBS Lett., 442, 29-33.
[Fujii 2002] Fujii, T.; Endo, T.; Fujii, J.; Taniguchi, N. Differential expression of glutathione reductase and cytosolic glutathione peroxidase, GPX1, in developing rat lungs and kidneys (2002), Free Radic. Res., 36, 1041-1049.
[Su 2005] Su, D.; Novoselov, S.V.; Sun, Q.A.; Moustafa, M.E.; Zhou, Y.; Oko, R.; Hatfield, D.L.; Gladyshev, V.N. Mammalian selenoprotein thioredoxin/glutathione reductase: roles in disulfide bond formation and sperm maturation (2005), J. Biol. Chem., 280, 26491-26498.
[Minami 2003] Minami, Y.; Kohama, T.; Sekimoto, Y.J.; Akasaka, K.; Matsubara, H. Isolation and characterization of glutathione reductase from Physarum polycephalum and stage-specific expression of the enzyme in life-cycle stages with different oxidation-reduction levels (2003), J. Eukaryot. Microbiol., 50, 317-323.
[Dringen 2002] Dringen, R.; Gutterer, J.M. Glutathione reductase from bovine brain (2002), Methods Enzymol., 348, 281-288.
[Rendon 2004] Rendon, J.L.; del Arenal, I.P.; Guevara-Flores, A.; Uribe, A.; Plancarte, A.; Mendoza-Hernandez, G. Purification, characterization and kinetic properties of the multifunctional thioredoxin-glutathione reductase from Taenia crassiceps metacestode (cysticerci) (2004), Mol. Biochem. Parasitol., 133, 61-69.
[Chew 2003] Chew, O.; Rudhe, C.; Glaser, E.; Whelan, J. Characterization of the targeting signal of dual-targeted pea glutathione reductase (2003), Plant Mol. Biol., 53, 341-356.
[Erat 2007] Erat, M.; Ciftci, M.; Gumustekin, K.; Gul, M. Effects of nicotine and vitamin E on glutathione reductase activity in some rat tissues in vivo and in vitro (2007), Eur. J. Pharmacol., 554, 92-97.
[Romero-Puertas 2006] Romero-Puertas, M.C.; Corpas, F.J.; Sandalio, L.M.; Leterrier, M.; Rodriguez-Serrano, M.; Del Rio, L.A.; Palma, J.M. Glutathione reductase from pea leaves: Response to abiotic stress and characterization of the peroxisomal isozyme (2006), New Phytol., 170, 43-52.
[Yang 2006] Yang, M.S.; Chan, H.W.; Yu, L.C. Glutathione peroxidase and glutathione reductase activities are partially responsible for determining the susceptibility of cells to oxidative stress (2006), Toxicology, 226, 126-130.
[Bishop 2007] Bishop, G.M.; Dringen, R.; Robinson, S.R. Zinc stimulates the production of toxic reactive oxygen species (ROS) and inhibits glutathione reductase in astrocytes (2007), Free Radic. Biol. Med., 42, 1222-1230.
[Prasad 2008] Prasad, C.V.; Kodliwadmath, M.V.; Kodliwadmath, G.B. Erythrocyte glutathione peroxidase, glutathione reductase activities and blood glutathione content in leprosy (2008), J. Infect., 56, 469-473.
[Bashir 2007] Bashir, K.; Nagasaka, S.; Itai, R.N.; Kobayashi, T.; Takahashi, M.; Nakanishi, H.; Mori, S.; Nishizawa, N.K. Expression and enzyme activity of glutathione reductase is upregulated by Fe-deficiency in graminaceous plants (2007), Plant Mol. Biol., 65, 277-284.
[Park 2009] Park, U.H.; Han, H.S.; Um, E.; An, X.H.; Kim, E.J.; Um, S.J. Redox regulation of transcriptional activity of retinoic acid receptor by thioredoxin glutathione reductase (TGR) (2009), Biochem. Biophys. Res. Commun., 390, 241-246.
[Tarrio 2008] Tarrio, N.; Garcia-Leiro, A.; Cerdan, M.E.; Gonzalez-Siso, M.I. The role of glutathione reductase in the interplay between oxidative stress response and turnover of cytosolic NADPH in Kluyveromyces lactis (2008), FEMS Yeast Res., 8, 597-606.
[Sharma 2009] Sharma, M.; Khanna, S.; Bulusu, G.; Mitra, A. Comparative modeling of thioredoxin glutathione reductase from Schistosoma mansoni: a multifunctional target for antischistosomal therapy (2009), J. Mol. Graph. Model., 27, 665-675.
[Hong 2009] Hong, C.Y.; Chao, Y.Y.; Yang, M.Y.; Cho, S.C.; Huei Kao, C. Na+ but not Cl- or osmotic stress is involved in NaCl-induced expression of glutathione reductase in roots of rice seedlings (2009), J. Plant Physiol., 166, 1598-1606.
[Abd Ellah 2008] Abd Ellah, M.R.; Okada, K.; Goryo, M.; Kobayashi, S.; Oishi, A.; Yasuda, J. Total glutathione and glutathione reductase in bovine erythrocytes and liver biopsy (2008), J. Vet. Med. Sci., 70, 861-864.
[Franco 2008] Franco, J.L.; Posser, T.; Mattos, J.J.; Sanchez-Chardi, A.; Trevisan, R.; Oliveira, C.S.; Carvalho, P.S.; Leal, R.B.; Marques, M.R.; Bainy, A.C.; Dafre, A.L. Biochemical alterations in juvenile carp (Cyprinus carpio) exposed to zinc: glutathione reductase as a target (2008), Mar. Environ. Res., 66, 88-89.
[Ding 2009] Ding, S.; Lu, Q.; Zhang, Y.; Yang, Z.; Wen, X.; Zhang, L.; Lu, C. Enhanced sensitivity to oxidative stress in transgenic tobacco plants with decreased glutathione reductase activity leads to a decrease in ascorbate pool and ascorbate redox state (2009), Plant Mol. Biol., 69, 577-592.
[Marty 2009] Marty, L.; Siala, W.; Schwarzlaender, M.; Fricker, M.D.; Wirtz, M.; Sweetlove, L.J.; Meyer, Y.; Meyer, A.J.; Reichheld, J.P.; Hell, R. The NADPH-dependent thioredoxin system constitutes a functional backup for cytosolic glutathione reductase in Arabidopsis (2009), Proc. Natl. Acad. Sci. USA, 106, 9109-9114.
[Arias 2010] Arias, D.G.; Marquez, V.E.; Beccaria, A.J.; Guerrero, S.A.; Iglesias, A.A. Purification and characterization of a glutathione reductase from Phaeodactylum tricornutum (2010), Protist, 161, 91-101.
[Zhao 2009a] Zhao, Y.; Seefeldt, T.; Chen, W.; Wang, X.; Matthees, D.; Hu, Y.; Guan, X. Effects of glutathione reductase inhibition on cellular thiol redox state and related systems (2009), Arch. Biochem. Biophys., 485, 56-62.
[Zhao 2009b] Zhao, Y.; Seefeldt, T.; Chen, W.; Carlson, L.; Stoebner, A.; Hanson, S.; Foll, R.; Matthees, D.P.; Palakurthi, S.; Guan, X. Increase in thiol oxidative stress via glutathione reductase inhibition as a novel approach to enhance cancer sensitivity to X-ray irradiation (2009), Free Radic. Biol. Med., 47, 176-183.
[Can 2010] Can, B.; Kulaksiz Erkmen, G.; Dalmizrak, O.; Ogus, I.H.; Ozer, N. Purification and characterisation of rat kidney glutathione reductase (2010), Protein J., 29, 250-256.
[Yan 2013] Yan, J.; Ralston, M.M.; Meng, X.; Bongiovanni, K.D.; Jones, A.L.; Benndorf, R.; Nelin, L.D.; Joshua Frazier, W.; Rogers, L.K.; Smith, C.V.; Liu, Y. Glutathione reductase is essential for host defense against bacterial infection (2013), Free Radic. Biol. Med., 61C, 320-332.
[Kim 2012] Kim, I.S.; Kim, Y.S.; Yoon, H.S. Glutathione reductase from Oryza sativa increases acquired tolerance to abiotic stresses in a genetically modified Saccharomyces cerevisiae strain (2012), J. Microbiol. Biotechnol., 22, 1557-1567.
[Yadav 2013] Yadav, S.S.; Srikanth, E.; Singh, N.; Rathaur, S. Identification of GR and TrxR systems in Setaria cervi: Purification and characterization of glutathione reductase (2013), Parasitol. Int., 62, 193-198.
[Wu 2013] Wu, T.M.; Lin, W.R.; Kao, Y.T.; Hsu, Y.T.; Yeh, C.H.; Hong, C.Y.; Kao, C.H. Identification and characterization of a novel chloroplast/mitochondria co-localized glutathione reductase 3 involved in salt stress response in rice (2013), Plant Mol. Biol., 83, 379-390.
[Gill 2013] Gill, S.S.; Anjum, N.A.; Hasanuzzaman, M.; Gill, R.; Trivedi, D.K.; Ahmad, I.; Pereira, E.; Tuteja, N. Glutathione and glutathione reductase: a boon in disguise for plant abiotic stress defense operations (2013), Plant Physiol. Biochem., 70, 204-212.
[Mhamdi 2010] Mhamdi, A.; Hager, J.; Chaouch, S.; Queval, G.; Han, Y.; Taconnat, L.; Saindrenan, P.; Gouia, H.; Issakidis-Bourguet, E.; Renou, J.P.; Noctor, G. Arabidopsis GLUTATHIONE REDUCTASE1 plays a crucial role in leaf responses to intracellular hydrogen peroxide and in ensuring appropriate gene expression through both salicylic acid and jasmonic acid signaling pathways (2010), Plant Physiol., 153, 1144-1160.
[Garcia-Leiro 2010] Garcia-Leiro, A.; Cerdan, M.E.; Gonzalez-Siso, M.I. A functional analysis of Kluyveromyces lactis glutathione reductase (2010), Yeast, 27, 431-441.
[Zhang 2015] Zhang, X.; Quan, G.; Wang, J.; Han, H.; Chen, S.; Guo, S.; Yin, H. Functional validation of Phragmites communis glutathione reductase (PhaGR) as an essential enzyme in salt tolerance (2015), Appl. Biochem. Biotechnol., 175, 3418-3430 .
[Garnik 2016] Garnik, E.Y.; Belkov, V.I.; Tarasenko, V.I.; Korzun, M.A.; Konstantinov, Y.M. Glutathione reductase gene expression depends on chloroplast signals in Arabidopsis thaliana (2016), Biochemistry (Moscow), 81, 364-372 .
[Ding 2016] Ding, S.; Jiang, R.; Lu, Q.; Wen, X.; Lu, C. Glutathione reductase 2 maintains the function of photosystem II in Arabidopsis under excess light (2016), Biochim. Biophys. Acta, 1857, 665-677 .
[Ku 2017] Ku, M.; Baek, Y.U.; Kwak, M.K.; Kang, S.O. Candida albicans glutathione reductase downregulates Efg1-mediated cyclic AMP/protein kinase A pathway and leads to defective hyphal growth and virulence upon decreased cellular methylglyoxal content accompanied by activating alcohol dehydrogenase and glycolytic enzymes (2017), Biochim. Biophys. Acta, 1861, 772-788 .
[Parrilha 2014] Parrilha, G.L.; Ferraz, K.S.; Lessa, J.A.; de Oliveira, K.N.; Rodrigues, B.L.; Ramos, J.P.; Souza-Fagundes, E.M.; Ott, I.; Beraldo, H. Metal complexes with 2-acetylpyridine-N(4)-orthochlorophenylthiosemicarbazone cytotoxicity and effect on the enzymatic activity of thioredoxin reductase and glutathione reductase (2014), Eur. J. Med. Chem., 84, 537-544 .
[Ji 2015] Ji, M.; Barnwell, C.V.; Grunden, A.M. Characterization of recombinant glutathione reductase from the psychrophilic Antarctic bacterium Colwellia psychrerythraea (2015), Extremophiles, 19, 863-874 .
[Dawson 2017] Dawson, N.J.; Storey, K.B. Passive regeneration of glutathione Glutathione reductase regulation from the freeze-tolerant North American wood frog, Rana sylvatica (2017), J. Exp. Biol., 220, 3162-3171 .
[Couto 2013] Couto, N.; Malys, N.; Gaskell, S.J.; Barber, J. Partition and turnover of glutathione reductase from Saccharomyces cerevisiae a proteomic approach (2013), J. Proteome Res., 12, 2885-2894 .
[Achary 2015] Achary, V.M.; Reddy, C.S.; Pandey, P.; Islam, T.; Kaul, T.; Reddy, M.K. Glutathione reductase a unique enzyme molecular cloning, expression and biochemical characterization from the stress adapted C4 plant, Pennisetum glaucum (L.) R. Br (2015), Mol. Biol. Rep., 42, 947-962 .
[Rodionova 2017] Rodionova, M.V.; Zharmukhamedov, S.K.; Karacan, M.S.; Venedik, K.B.; Shitov, A.V.; Tunc, T.; Mama?, S.; Kreslavski, V.D.; Karacan, N.; Klimov, V.V.; Allakhverdiev, S.I. Evaluation of new Cu(II) complexes as a novel class of inhibitors against plant carbonic anhydrase, glutathione reductase, and photosynthetic activity in photosystem II (2017), Photosynth. Res., 133, 139-153 .
[Yu 2013] Yu, X.; Pasternak, T.; Eiblmeier, M.; Ditengou, F.; Kochersperger, P.; Sun, J.; Wang, H.; Rennenberg, H.; Teale, W.; Paponov, I.; Zhou, W.; Li, C.; Li, X.; Palme, K. Plastid-localized glutathione reductase2-regulated glutathione redox status is essential for Arabidopsis root apical meristem maintenance (2013), Plant Cell, 25, 4451-4468 .
[Deng 2015] Deng, Z.; Zhao, M.; Liu, H.; Wang, Y.; Li, D. Molecular cloning, expression profiles and characterization of a glutathione reductase in Hevea brasiliensis (2015), Plant Physiol. Biochem., 96, 53-63 .
[Lueersen 2013] Lueersen, K.; Stegehake, D.; Daniel, J.; Drescher, M.; Ajonina, I.; Ajonina, C.; Hertel, P.; Woltersdorf, C.; Liebau, E. The glutathione reductase GSR-1 determines stress tolerance and longevity in Caenorhabditis elegans (2013), PLoS ONE, 8, e60731 .
[Gonul Baltaci 2018] Gonul Baltaci, N.; Guler, C.; Ceylan, H.; Kalin, S.N.; Adem, S.; Kocpinar, E.F.; Erdogan, O.; Budak, H. In vitro and in vivo effects of iron on the expression and activity of glucose 6-phosphate dehydrogenase, 6-phosphogluconate dehydrogenase, and glutathione reductase in rat spleen (2018), J. Biochem. Mol. Toxicol., 2018, e22229 .
[Horn 2018] Horn, T.; Bettray, W.; Slusarenko, A.; Gruhlke, M. S-Allylmercaptoglutathione is a substrate for glutathione reductase (E.C. 1.8.1.7) from yeast (Saccharomyces cerevisiae) (2018), Antioxidants (Basel), 7, 86 .
[Harasgama 2020] Harasgama, J.C.; Kasthuriarachchi, T.D.W.; Kwon, H.; Wan, Q.; Lee, J. Molecular and functional characterization of a mitochondrial glutathione reductase homolog from redlip mullet (Liza haematocheila) Disclosing its antioxidant properties in the fish immune response mechanism (2020), Dev. Comp. Immunol., 113, 103785 .
[VuThi 2019] VuThi, H.; Jang, S.H.; Lee, C. Cloning and characterization of a thermostable glutathione reductase from a psychrophilic Arctic bacterium Sphingomonas sp. (2019), FEMS Microbiol. Lett., 366, fnz218 .
[Venancio-Brochi 2021] Venancio-Brochi, J.C.; Pereira, L.M.; Calil, F.A.; Teixeira, O.; Baroni, L.; Abreu-Filho, P.G.; Braga, G.U.L.; Nonato, M.C.; Yatsuda, A.P. Glutathione reductase A cytoplasmic antioxidant enzyme and a potential target for phenothiazinium dyes in Neospora caninum (2021), Int. J. Biol. Macromol., 187, 964-975 .
[Wang 2020] Wang, Y.; Wang, Q.; Hou, Y. A new cold-adapted and salt-tolerant glutathione reductase from antarctic psychrophilic bacterium Psychrobacter sp. and its resistance to oxidation (2020), Int. J. Mol. Sci., 21, 420 .
[Hoffmann 2017] Hoffmann, C.; Dietrich, M.; Herrmann, A.K.; Schacht, T.; Albrecht, P.; Methner, A. Dimethyl fumarate induces glutathione recycling by upregulation of glutathione reductase (2017), Oxid. Med. Cell. Longev., 2017, 6093903 .
[Liu 2020] Liu, H.J.; Wang, X.; Yang, Z.L.; Ren, L.L.; Qian, T.T. Identification and biochemical characterization of the glutathione reductase family from Populus trichocarpa (2020), Plant Sci., 294, 110459 .